VSUB-BNST pathway functions
Sex-differences in the ventral subiculum’s microcircuitry and function. CN Miller, et al. Hippocampus. 2026 Jan;36(1). PMC12915510, F5

Summary of vSUB-BNST pathway functions. The majority of BNST-projecting vSUB cells are burst-spiking, a vSUB cell type that is vulnerable to acute stress induced changes

Candidate Homo sapiens genes, from OCR of the figure and alias matching: CA1
